Data on one enzyme class from the literature (BRENDA)
Reaction: (+)-beta-caryophyllene + H2O = (+)-caryolan-1-ol

Substrates and products:
- (+)-beta-caryophyllene + H2O -> (+)-caryolan-1-ol; Streptomyces griseus, Streptomyces griseus IFO 13350 [Nakano 2011]

Metals and ions:
- no activity is observed for Fe2+, Co2+, Zn2+, Ni2+, or Cu2+; Streptomyces griseus [Nakano 2011]
- Mg2+ (more than 5 mM MgCl2 is required for maximum activity. The enzyme reaction is unable to proceed without MgCl2); Streptomyces griseus [Nakano 2011]
- Mn2+ (38% activity (relative to the activity in the presence ofMg2+) is retained in the presence of 5 mM Mn2+); Streptomyces griseus [Nakano 2011]

Source tissue:
- mycelium; Streptomyces griseus [Nakano 2011]

Subunits:
- x * 41000, SDS-PAGE; Streptomyces griseus [Nakano 2011]

Molecular weight:
- 41000 Da (x * 41000, SDS-PAGE); Streptomyces griseus [Nakano 2011]

Cloning:
- expressed in Streptomyces lividans strain TK21 and as N-terminally histidine-tagged enzyme in Escherichia coli BL21(DE3) cells; Streptomyces griseus [Nakano 2011]

Purification:
- Ni-NTA column chromatography; Streptomyces griseus [Nakano 2011]

Enzyme: EC 4.2.1.138: (+)-caryolan-1-ol synthase.
Class: Lyases > Carbon-oxygen lyases > Hydro-lyases
Synonyms: GcoA
Protein:
- Streptomyces griseus, Streptomyces griseus IFO 13350 [Nakano 2011]
Names used:
- GcoA; Streptomyces griseus [Nakano 2011]

References:
[Nakano 2011] Nakano, C.; Horinouchi, S.; Ohnishi, Y. Characterization of a novel sesquiterpene cyclase involved in (+)-caryolan-1-ol biosynthesis in Streptomyces griseus (2011), J. Biol. Chem., 286, 27980-27987.